CORO1B (coronin, actin binding protein, 1B)
Signalling relations curated in SPIKE. Organism: Homo sapiens.

- Interacts with: GRB2 (Y2H) [PMID 17145710]